MNXR186675: cis-delta7-3-oxo-C26:1-[acyl-carrier protein] synthase

Reaction: O-[S-(5Z-tetracosenoylpantetheine)-4'-phosphoryl]-L-serine residue + Malonyl-acyl-carrierprotein- = O-[S-3-oxo-(7Z-hexacosenoylpantetheine)-4'-phosphoryl]-L-serine residue + CO2 + ACP
Not balanced or not checked.
Compounds:
- O-[S-(5Z-tetracosenoylpantetheine)-4'-phosphoryl]-L-serine residue (MNXM11093; chebi:87856), C38H69N3O9PS*2, charge -1, SMILES [*]N[C@@H](COP(=O)([O-])OCC(C)(C)[C@@H](O)C(=O)NCCC(=O)NCCSC(=O)CCC/C=C\CCCCCCCCCCCCCCCCCC)C([*])=O
- Malonyl-acyl-carrierprotein- (MNXM731940; seedM:cpd11492)
- O-[S-3-oxo-(7Z-hexacosenoylpantetheine)-4'-phosphoryl]-L-serine residue (MNXM11095; chebi:87857), C40H71N3O10PS*2, charge -1, SMILES [*]N[C@@H](COP(=O)([O-])OCC(C)(C)[C@@H](O)C(=O)NCCC(=O)NCCSC(=O)CC(=O)CCC/C=C\CCCCCCCCCCCCCCCCCC)C([*])=O
- CO2 (MNXM13; chebi:16526), CO2, charge 0, SMILES O=C=O
- ACP (MNXM740696; seedM:cpd11493)

The same reaction in each source database:
- ModelSEED rxn46076 (cis-delta7-3-oxo-C26:1-[acyl-carrier protein] synthase): Malonyl-acyl-carrierprotein- + a cis-delta5-C24:1-[acp] = CO2 + ACP + a cis-delta7-3-oxo-C26:1-[acp]
